Target: GABAA receptor θ subunit
Class: ligand-gated ion channel
Family: GABAA receptors
Genes: human GABRQ; mouse Gabrq; rat Gabrq

Ligands:
1. TBPS (channel blocker, non-selective; human)
2. picrotoxin (channel blocker, non-selective; human)